An enzyme class
Reactions measured:
- H2O + Adenosine <-> Adenine + D-Ribose
- H2O + Inosine <-> Hypoxanthine + D-Ribose
- H2O + Guanosine <-> Guanine + D-Ribose
- H2O + Xanthosine <-> D-Ribose + Xanthine
- H2O + N-Ribosylnicotinamide <-> D-Ribose + Nicotinamide
- H2O + Purine nucleoside <-> D-Ribose + Purine

EC 3.2.2.1, purine nucleosidase (SABIO-RK enzyme)
Other names: purine-nucleoside ribohydrolase; nucleosidase (misleading); purine beta-ribosidase; purine nucleoside hydrolase; purine ribonucleosidase; ribonucleoside hydrolase (misleading); nucleoside hydrolase (misleading); N-ribosyl purine ribohydrolase; nucleosidase g; N-D-ribosylpurine ribohydrolase; inosine-adenosine-guanosine preferring nucleoside hydrolase; purine-specific nucleoside N-ribohydrolase; IAG-nucleoside hydrolase; IAG-NH
Class: Hydrolases > Glycosidases > Hydrolysing N-glycosyl compounds